MNXR186848: digalactosyldiacylglycerol synthase

Reaction: UDP + alpha-D-Gal-(1->4)-beta-D-Gal-(1<->1')-Cer(d18:1(4E)) = UDP-alpha-D-galactose + A-GALACTOSYLCERAMIDE
Not balanced or not checked.
Compounds:
- UDP (MNXM1102128; chebi:58223), C9H11N2O12P2, charge -3, SMILES O=C1C=CN([C@@H]2O[C@H](COP(=O)([O-])OP(=O)([O-])[O-])[C@@H](O)[C@H]2O)C(=O)N1
- alpha-D-Gal-(1->4)-beta-D-Gal-(1<->1')-Cer(d18:1(4E)) (MNXM1104230; chebi:143595), C31H56NO13*, charge 0, SMILES [*]C(=O)N[C@@H](CO[C@@H]1O[C@H](CO)[C@H](O[C@H]2O[C@H](CO)[C@H](O)[C@H](O)[C@H]2O)[C@H](O)[C@H]1O)[C@H](O)/C=C/CCCCCCCCCCCCC
- UDP-alpha-D-galactose (MNXM1104754; chebi:66914), C15H22N2O17P2, charge -2, SMILES O=C1C=CN([C@@H]2O[C@H](COP(=O)([O-])OP(=O)([O-])O[C@H]3O[C@H](CO)[C@H](O)[C@H](O)[C@H]3O)[C@@H](O)[C@H]2O)C(=O)N1
- A-GALACTOSYLCERAMIDE (MNXM728862; seedM:cpd22221), C25H46NO8*, charge 0, SMILES [*]C(=O)N[C@@H](CO[C@@H]1O[C@H](CO)[C@H](O)[C@H](O)[C@H]1O)[C@H](O)/C=C/CCCCCCCCCCCCC
EC numbers: 2.4.1.241 (digalactosyldiacylglycerol synthase)

The same reaction in each source database:
- ModelSEED rxn46384: A-GALACTOSYLCERAMIDE + UDP-D-galactopyranose = UDP + Digalactosylceramide
